6,7-dimethyl-8-ribityllumazine synthase (gene RIBH, UniProt A7ZBS6, HMDBP13879); also called DMRL synthase, LS, Lumazine synthase

Organism: Campylobacter concisus 13826
EC: 2.5.1.78
Specific function: Catalyzes the formation of 6,7-dimethyl-8-ribityllumazine by condensation of 5-amino-6-(D-ribitylamino)uracil with 3,4-dihydroxy-2-butanone 4-phosphate. This is the penultimate step in the biosynthesis of riboflavin.
Domains: DMRL_synthase (PF00885)

Pathways:
Biosynthesis of cofactors (map01240); Biosynthesis of secondary metabolites (map01110); riboflavin biosynthesis; Riboflavin metabolism (map00740)

Associated metabolites:
Lumazine

Gene Ontology:
Biological process: riboflavin biosynthetic process
Cellular component: riboflavin synthase complex
Molecular function: 6,7-dimethyl-8-ribityllumazine synthase activity